A lipid-related gene of Arabidopsis thaliana (LIPID MAPS Proteome Database).

GO process: phosphatidylserine biosynthetic process (IMP)
GO component: endoplasmic reticulum membrane (IDA); nucleus (IDA)
Domains: Phosphatidyl serine synthase

The entry described above is AT1G15110, phosphatidylserine synthase 1 (Arabidopsis thaliana).